glutaconic acid
Mus musculus, Comparative Toxicogenomics Database, MeSH C010971

Effects on cell and tissue processes:
- [2-chloroethyl ethyl sulfide affects metabolic process] which results in decreased abundance of glutaconic acid, in Plasma (PMID 34534560)
